EC 2.7.1.233: apulose kinase

Class: Transferases (EC 2.-.-.-) > Transferring phosphorus-containing groups (EC 2.7.-.-) > Phosphotransferases with an alcohol group as acceptor (EC 2.7.1.-)
Reaction catalysed:
- apulose + ATP = apulose 4-phosphate + ADP + H(+)
Rhea reactions: apulose + ATP = apulose 4-phosphate + ADP + H(+) (RHEA:57020)
Comments:
- The enzyme, characterized from several bacterial species, is involved in a catabolic pathway for D-apiose.
Pathways recorded on its proteins:
- Carbohydrate metabolism (1)

Swiss-Prot proteins (1 in 1 organisms):
- Pectobacterium atrosepticum (strain SCRI 1043 / ATCC BAA-672) (Erwinia carotovora subsp. atroseptica): aplK (Q6D5T8)
